Organism: Pseudomonas aeruginosa LESB58
EC: 4.1.1.3
Copies in the complex: 4

Reactions catalysed:
Methylisocitric acid => Succinic acid + Pyruvic acid

Function:
Catalyzes the decarboxylation of oxaloacetate into pyruvate. Seems to play a role in maintaining cellular concentrations of bicarbonate and pyruvate.

Enzyme or complex: 2-methylisocitrate lyase (Oxaloacetate decarboxylase, PLES_52581, UniProt B7V1T5)